Data on one enzyme class from the literature (BRENDA) (part 2 of 5)
Reaction: (R)-mandelonitrile = cyanide + benzaldehyde
Variants in Prunus dulcis: I108M/A111G (mutant with improved catalytic properties: recovery of a 89.9% yield of (R)-2-chloromandelonitrile with an enantiomeric excess of 97.6% enantiomeric excess, about 4% residual aldehyde. The mutant also contains two silent mutations at position 85 and position 432) [Liu 2008]; L1Q (mutation enhances expression in Pichia pastoris) [Liu 2008]; L1Q/A111G (activity is similar to wild-type enzyme with its preferred substrate benzaldehyde. Directed evolution of PaHNL5/L1Q/A11G) [Liu 2008]; L1Q/N3I/I108M/A111G (mutant with improved catalytic properties: recovery of a 92.7% yield of (R)-2-chloromandelonitrile with an ee of 98.6% enantiomeric excess, about 2% residual aldehyde, the mutant also contains two silent mutations at position 85 and position 432) [Liu 2008]; directed evolution of PaHNL5/L1Q/A11G (a mutant with activity is similar to wild-type enzyme with its preferred substrate benzaldehyde). 10000 transformants are screened for cleavage or synthesis of (R)-2-chloromandelonitrile [Liu 2008]; H459N (less than 5% of the activity compared to wild type) [Dreveny 2009]; H497N (less than 5% of the activity compared to wild type) [Dreveny 2009]
Molecular weight in Prunus dulcis: 61000 Da (electrospray ionisation mass spectrometry) [Dreveny 2001]
pH optimum in Prunus dulcis: 5 (assay at) [Weis 2004]; 2.5 (at low pH very low amounts of crude enzyme catalyse stereoselective hydroxypivalaldehyde cyanohydrin formation in water based reaction systems) [Pscheidt 2008]
Temperature optimum in Prunus dulcis: 30 °C (assay at) [de Gonzalo 2002]; 25 °C (assay at) [Weis 2004]
Thermal stability in Prunus dulcis: 65 °C (in the pH-range 4-8 the Tm is constant at 76°C. At pH 9 and 10 the Tm values are slightly lower, 70°C and the lowest Tm of 65°C is measured at pH 3) [Pavkov-Keller 2016]; 65 °C (Tm-value at pH 3) [Pavkov-Keller 2016]; 70 °C (in the pH-range 4-8 the Tm is constant at 76°C. At pH 9 and 10 the Tm values are slightly lower, 70°C and the lowest Tm of 65°C is measured at pH 3) [Pavkov-Keller 2016]; 70 °C (Tm-value at pH 9 and 10) [Pavkov-Keller 2016]; 76 °C (in the pH-range 4-8 the Tm is constant at 76°C. At pH 9 and 10 the Tm values are slightly lower, 70°C and the lowest Tm of 65°C is measured at pH 3) [Pavkov-Keller 2016]; 76 °C (Tm-value in the pH-range 4-8) [Pavkov-Keller 2016]
Stability in Prunus dulcis: (R)-oxynitrilase immobilized as a cross-linked enzyme aggregate via precipitation with 1,2-dimethoxyethane and subsequent cross-linking using glutaraldehyde is stable and recyclable [van Langen 2005]; the cross-linked enzyme aggregate of Prunus dulcis hydroxynitrile lyase can be reused several times without loss of enantioselectivity [Alagoez 2015]
Crystal structure in Prunus dulcis: hanging drop vapor diffusion using polyethylene glycol 4000 and isopropanol as coprecipitants. The crystals belong to the monoclinic space group P2(1) with unit cell parameters a = 69.9, b = 95.1, c = 95.6 A, and beta = 118.5 degrees. A complete set of diffraction data collected to 2.6 A resolution on native crystals of isoenzyme III [Lauble 1994]; triclinic crystals grown in hanging drops, 1.5 A resolution, space group P1 with cell parameters a = 56.2 A, b = 67.5 A, c = 79.8 [Dreveny 2001]; 3D structural data of the enzyme with the reaction product benzaldehyde bound within the active site, which allow unambiguous assignment of the location of substrate binding [Dreveny 2009]; crystal structuture of mutant V317A of hydroxynitrile lyase isoenzyme 5 in complex with benzyl alcohol. The structure of is determined at a resolutionof 2.3 A by molecular replacement [Pavkov-Keller 2016]; vapor diffusion method, high resolution X-ray structure of the highly glycosylated Prunus amygdalus HNL isoenzyme 5 (PaHNL5 V317A) expressed in Aspergillus niger and its complex with benzyl alcohol. In PaHNLs benzyl alcohol is bound too far away from the FAD cofactor in order to be oxidized [Pavkov-Keller 2016]
Cloning in Prunus dulcis: cloned and sequenced [Dreveny 2001]; overexpressed in Pichia pastoris [Weis 2004]; expressed in Pichia pastoris [Liu 2008, Pscheidt 2008]; expression of mutant and wild-type enzymes in Pichia pastoris X33 [Dreveny 2009]; heterologously expression of the His-tagged hydroxynitrile lyase isoenzymes (HNL1, HNL2, HNL4 and HNL5) in Pichia pastoris [Zheng 2017]; mutant V317A of hydroxynitrile lyase isoenzyme 5 is expressed in Aspergillus niger [Pavkov-Keller 2016]; the highly glycosylated Prunus amygdalus HNL isoenzyme 5 (PaHNL5 V317A) is expressed in Aspergillus niger. The recombinant protein is highly glycosylated as confirmed by SDS-page and mass spectrometry [Pavkov-Keller 2016]
Purification in Prunus dulcis: partly, as crosslinked enzyme aggregates. Optimal conditions are initial glutaraldehyde concentration of 25% w/v, ammonium sulfate saturation concentration of 43% w/v, and crosslinking time of 18 h [Yildirim 2014a]; hydroxynitrile lyase isoenzymes (HNL1, HNL2, HNL4 and HNL5) [Zheng 2017]; partial [Yildirim 2014b]; mutant enzyme V317A [Pavkov-Keller 2016]
Application in Prunus dulcis: synthesis (the enantiospecific formation of alpha-hydroxynitriles) [Dreveny 2002]; synthesis ((R)-oxynitrilase immobilized as a cross-linked enzyme aggregate via precipitation with 1,2-dimethoxyethane and subsequent cross-linking using glutaraldehyde is stable and recyclable. Application in microaqueous medium, superior biocatalyst for the enantioselective hydrocyanation of slow-reacting aldehydes) [van Langen 2005]; synthesis (production of (R)-hydroxypivalaldehyde cyanohydrin, the chiral key precursor in hydroxynitrile lyase based (R)-pantlactone synthesis) [Pscheidt 2008]; synthesis (hydroxynitrile lyases are proficient biocatalysts for the stereospecific synthesis of cyanohydrins) [Dreveny 2009]; synthesis (development and validation of a process model for production of (R)-cyanohydrins in an aqueous-organic biphasic-stirred tank reactor with an unknown interfacial area operated in batch mode. The formation of (R)-mandelonitrile from benzaldehyde and cyanide catalyzed by Prunus amygdalus hydroxynitrile lyase is chosen as a model reaction. Methyl tert-butyl ether is selected as the organic solvent and the reaction conditions are 5°C and pH 5.5 at which the nonenzymatic reaction towards rac-mandelonitrile is largely suppressed) [Willeman 2002]; synthesis (purification of enzyme as crosslinked enzyme aggregates and application for synthesis of enantiopure cyanohydrins) [Yildirim 2014a]; synthesis (the enzyme is a powerful and cheap biocatalyst in the synthesis of (R)-mandelonitrile and may be used in combination with nitrilases to produce enantiopure mandelic acids) [Alagoez 2015]; synthesis (the immobilization of partially purified hydroxynitrile lyase from Prunus dulcis as crosslinked enzyme aggregate is a very promising tool owing to its ease of preparation, cheapness, and efficiency in the preparation of enantiopure cyanohydrins. Response surface methodology provides an effective way for the optimization of the preparation of PdHNL-crosslinked enzyme aggregate. The synthesis of (R)-mandelonitrile, (R)-2-chloromandelonitrile, (R)-3,4-dihydroxymandelonitrile, (R)-2-hydroxy-4-phenyl butyronitrile, (R)-4-bromomandelonitrile, (R)-4-fluoromandelonitrile, and (R)-4-nitromandelonitrile is achieved with high yield and enantiomeric excess) [Yildirim 2014b]
Substrates and products in Prunus mume: HCN + 1-naphthalenecarboxaldehyde -> (R)-2-hydroxy-2-(1-naphthyl)acetonitrile (60% conversion; product: 93% enantiomeric excess) [Nanda 2005]; HCN + 2,3,4,5-tetrafluorobenzaldehyde -> (R)-2-hydroxy-2-(2,3,4,5-tetrafluorophenyl)acetonitrile (26% conversion; product: 23% enantiomeric excess) [Nanda 2005]; HCN + 2,3,4-trimethoxybenzaldehyde -> (R)-2-hydroxy-2-(2,3,4-trimethoxyphenyl)acetonitrile (14% conversion; product: % enantiomeric excess) [Nanda 2005]; HCN + 2,3,5,6-tetrafluorobenzaldehyde -> (R)-2-hydroxy-2-(2,3,5,6-tetrafluorophenyl)acetonitrile (21% conversion; product: 12% enantiomeric excess) [Nanda 2005]; HCN + 2,3,5-trimethoxybenzaldehyde -> (R)-2-hydroxy-2-(2,3,5-trimethoxyphenyl)acetonitrile (16% conversion; product: 28% enantiomeric excess) [Nanda 2005]; HCN + 2,3-dichlorobenzaldehyde -> (R)-2-hydroxy-2-(2,3-dichlorophenyl)acetonitrile (11% conversion; product: 22% enantiomeric excess) [Nanda 2005]; HCN + 2,3-dimethoxybenzaldehyde -> (R)-2-hydroxy-2-(2,3-dimethoxyphenyl)acetonitrile (7% conversion; product: 37% enantiomeric excess) [Nanda 2005]; HCN + 2,4-dichlorobenzaldehyde -> (R)-2-hydroxy-2-(2,4-dichlorophenyl)acetonitrile (13% conversion; product: 78% enantiomeric excess) [Nanda 2005]; HCN + 2,4-dimethoxybenzaldehyde -> (R)-2-hydroxy-2-(2,4-dimethoxyphenyl)acetonitrile (11% conversion; product: 48% enantiomeric excess) [Nanda 2005]; HCN + 2,4-dimethylbenzaldehyde -> (R)-2-hydroxy-2-(2,4-dimethylphenyl)acetonitrile (5.8% conversion; product: 86% enantiomeric excess) [Nanda 2005]; HCN + 2,5-dichlorobenzaldehyde -> (R)-2-hydroxy-2-(2,5-dichlorophenyl)acetonitrile (8.8% conversion; product: 57% enantiomeric excess) [Nanda 2005]; HCN + 2,5-dimethoxybenzaldehyde -> (R)-2-hydroxy-2-(2,5-dimethoxyphenyl)acetonitrile (9% conversion; product: 63% enantiomeric excess) [Nanda 2005]; HCN + 2,6-dichlorobenzaldehyde -> (R)-2-hydroxy-2-(2,6-dichlorophenyl)acetonitrile (10% conversion; product: 12% enantiomeric excess) [Nanda 2005]; HCN + 2,6-dimethoxybenzaldehyde -> (R)-2-hydroxy-2-(2,6-dimethoxyphenyl)acetonitrile (6.5% conversion; product: 32% enantiomeric excess) [Nanda 2005]; HCN + 2-butanone -> (R)-2-hydroxy-2-methylbutyronitrile (48% conversion; product: 72% enantiomeric excess) [Nanda 2005]; HCN + 2-chlorobenzaldehyde -> (R)-2-hydroxy-2-(2-chlorophenyl)acetonitrile (37% conversion; product: 56% enantiomeric excess) [Nanda 2005]; HCN + 2-decanone -> (R)-2-hydroxy-2-methyl-decanenitrile (18% conversion; product: 52% enantiomeric excess) [Nanda 2005]
Substrates and products in Prunus mume: HCN + 2-furancarboxaldehyde -> (S)-2-hydroxy-2-(2-furyl)acetonitrile (1.2% conversion; product: 98% enantiomeric excess) [Nanda 2005]; HCN + 2-heptanone -> (R)-2-hydroxy-2-methyl-heptanenitrile (39% conversion; product: 74% enantiomeric excess) [Nanda 2005]; HCN + 2-hexanone -> (R)-2-hydroxy-2-methyl-hexanenitrile (48% conversion; product: 80% enantiomeric excess) [Nanda 2005]; HCN + 2-methoxybenzaldehyde -> (R)-2-hydroxy-2-(2-methoxyphenyl)acetonitrile (6.0% conversion; product: 41% enantiomeric excess) [Nanda 2005]; HCN + 2-methylbenzaldehyde -> (R)-2-hydroxy-2-(2-methylphenyl)acetonitrile (6% conversion; product: 61% enantiomeric excess) [Nanda 2005]; HCN + 2-naphthalenecarboxaldehyde -> (R)-2-hydroxy-2-(2-naphthyl)acetonitrile (58% conversion; product: 98% enantiomeric excess) [Nanda 2005]; HCN + 2-nonanone -> (R)-2-hydroxy-2-methyl-nonanenitrile (20% conversion; product: 65% enantiomeric excess) [Nanda 2005]; HCN + 2-octanone -> (R)-2-hydroxy-2-methyl-octanenitrile (22% conversion; product: 67% enantiomeric excess) [Nanda 2005]; HCN + 2-pentanone -> (R)-2-hydroxy-2-methyl-pentanenitrile (46% conversion; product: 81% enantiomeric excess) [Nanda 2005]; HCN + 2-pyridinecarboxyaldehyde -> (S)-2-hydroxy-2-(2-pyridyl)acetonitrile (89% conversion; product: 22% enantiomeric excess) [Nanda 2005]; HCN + 2-quinolinecarboxaldehyde -> (S)-2-hydroxy-2-(2-quinolinyl)acetonitrile (38% conversion; product: 21% enantiomeric excess) [Nanda 2005]; HCN + 2-thiophenecarboxaldehyde -> (S)-2-hydroxy-2-(2-thiophenyl)acetonitrile (31% conversion; product: 88% enantiomeric excess) [Nanda 2005]; HCN + 2-trifluoromethylbenzaldehyde -> (R)-2-hydroxy-2-(2-trifluoromethylphenyl)acetonitrile (72% conversion; product: 5% enantiomeric excess) [Nanda 2005]; HCN + 2-undecanone -> (R)-2-hydroxy-2-methyl-undecanenitrile (21% conversion; product: 31% enantiomeric excess) [Nanda 2005]; HCN + 3,3-dimethyl-2-butanone -> (R)-2-hydroxy-2,3,3-trimethyl-butyronitrile (28% conversion; product: 38% enantiomeric excess) [Nanda 2005]; HCN + 3,4,5-trimethoxybenzaldehyde -> (R)-2-hydroxy-2-(3,4,5-trimethoxyphenyl)acetonitrile (24% conversion; product: 31% enantiomeric excess) [Nanda 2005]; HCN + 3,4-dichlorobenzaldehyde -> (R)-2-hydroxy-2-(3,4-dichlorophenyl)acetonitrile (7.9% conversion; product: 94% enantiomeric excess) [Nanda 2005]; HCN + 3,4-dimethoxybenzaldehyde -> (R)-2-hydroxy-2-(3,4-dimethoxyphenyl)acetonitrile (13% conversion; product: 78% enantiomeric excess) [Nanda 2005]
Substrates and products in Prunus mume: HCN + 3,5-dichlorobenzaldehyde -> (R)-2-hydroxy-2-(3,5-dichlorophenyl)acetonitrile (21% conversion; product: 92% enantiomeric excess) [Nanda 2005]; HCN + 3,5-dimethoxybenzaldehyde -> (R)-2-hydroxy-2-(3,5-dimethoxyphenyl)acetonitrile (17% conversion; product: 97% enantiomeric excess) [Nanda 2005]; HCN + 3-chlorobenzaldehyde -> (R)-2-hydroxy-2-(3-chlorophenyl)acetonitrile (38% conversion; product: 92% enantiomeric excess) [Nanda 2005]; HCN + 3-methoxybenzaldehyde -> (R)-2-hydroxy-2-(3-methoxyphenyl)acetonitrile (31% conversion; product: 92% enantiomeric excess) [Nanda 2005]; HCN + 3-methyl-2-butanone -> (R)-2-hydroxy-2,3-dimethyl-butyronitrile (39% conversion; product: 42% enantiomeric excess) [Nanda 2005]; HCN + 3-methylbenzaldehyde -> (R)-2-hydroxy-2-(3-methylphenyl)acetonitrile (7.5% conversion; product: 87% enantiomeric excess) [Nanda 2005]; HCN + 3-nitrobenzaldehyde -> (R)-2-hydroxy-2-(3-nitrophenyl)acetonitrile (87% conversion; product: 65% enantiomeric excess) [Nanda 2005]; HCN + 3-phenoxybenzaldehyde -> (R)-2-hydroxy-2-(3-phenoxyphenyl)acetonitrile (42% conversion; product: more than 99% enantiomeric excess) [Nanda 2005]; HCN + 3-pyridinecarboxyaldehyde -> (R)-2-hydroxy-2-(3-pyridyl)acetonitrile (90% conversion; product: 75% enantiomeric excess) [Nanda 2005]; HCN + 3-trifluoromethylbenzaldehyde -> (R)-2-hydroxy-2-(3-trifluoro-methylphenyl)acetonitrile (91% conversion; product: 68% enantiomeric excess) [Nanda 2005]; HCN + 4-allyloxybenzaldehyde -> (R)-2-hydroxy-2-(4-allyloxyphenyl)acetonitrile (6.4% conversion; product: 98% enantiomeric excess) [Nanda 2005]; HCN + 4-benzyloxybenzaldehyde -> (R)-2-hydroxy-2-(4-benzyloxyphenyl)acetonitrile (5.8% conversion; product: 98% enantiomeric excess) [Nanda 2005]; HCN + 4-bromobenzaldehyde -> (R)-2-hydroxy-2-(4-bromophenyl)acetonitrile (22% conversion; product: 99% enantiomeric excess) [Nanda 2005]; HCN + 4-chlorbenzaldehyde -> (R)-2-hydroxy-2-(4-chlorophenyl)acetonitrile (21% conversion; product: 99% enantiomeric excess) [Nanda 2005]; HCN + 4-fluorobenzaldehyde -> (R)-2-hydroxy-2-(4-fluorophenyl)acetonitrile (28% conversion; product: % enantiomeric excess) [Nanda 2005]; HCN + 4-methoxybenzaldehyde -> (R)-2-hydroxy-2-(4-methoxyphenyl)acetonitrile (17% conversion; product: 97% enantiomeric excess) [Nanda 2005]; HCN + 4-methyl-2-pentanone -> (R)-2-hydroxy-2,4-dimethyl-pentanenitrile (40% conversion; product: 88% enantiomeric excess) [Nanda 2005]; HCN + 4-methylbenzaldehyde -> (R)-2-hydroxy-2-(4-methylphenyl)acetonitrile (7.0% conversion; product: 95% enantiomeric excess) [Nanda 2005]
Substrates and products in Prunus mume: HCN + 4-nitrobenzaldehyde -> (R)-2-hydroxy-2-(4-nitrophenyl)acetonitrile (89% conversion; product: 71% enantiomeric excess) [Nanda 2005]; HCN + 4-pyridinecarboxyaldehyde -> (R)-2-hydroxy-2-(4-pyridyl)acetonitrile (65% conversion; product: 41% enantiomeric excess) [Nanda 2005]; HCN + 4-quinolinecarboxaldehyde -> (R)-2-hydroxy-2-(4-quinolinyl)acetonitrile (73% conversion; product: 28% enantiomeric excess) [Nanda 2005]; HCN + 4-tert-butyldimethylsilyloxybenzaldehyde -> (R)-2-hydroxy-2-(4-tert-butyldimethylsilyloxyphenyl)acetonitrile (4.8% conversion; product: 97% enantiomeric excess) [Nanda 2005]; HCN + 4-trifluoromethylbenzaldehyde -> (R)-2-hydroxy-2-(4-trifluoromethylphenyl)acetonitrile (90% conversion; product: 76% enantiomeric excess) [Nanda 2005]; HCN + 5-methyl-2-hexanone -> (R)-2-hydroxy-2,5-dimethyl-hexanenitrile (30% conversion; product: 76% enantiomeric excess) [Nanda 2005]; HCN + benzaldehyde -> (R)-mandelonitrile (13% conversion; product: 93% enantiomeric excess) [Nanda 2005]; HCN + butanal -> (R)-2-hydroxy-pentanenitrile (51% conversion; product: 84% enantiomeric excess) [Nanda 2005]; HCN + cyclohexanecarboxaldehyde -> (R)-2-hydroxy-2-cyclohexyl-acetonitrile (54% conversion; product: 94% enantiomeric excess) [Nanda 2005]; HCN + cyclopentanecarboxaldehyde -> (R)-2-hydroxy-2-cyclopentyl-acetonitrile (51% conversion; product: 91% enantiomeric excess) [Nanda 2005]; HCN + hexanal -> (R)-2-hydroxy-octanenitrile (38% conversion; product: 81% enantiomeric excess) [Nanda 2005]; HCN + isobutyraldehyde -> (R)-2-hydroxy-3-methyl-butyronitrile (43% conversion; product: 88% enantiomeric excess) [Nanda 2005]; HCN + pentanal -> (R)-2-hydroxy-hexanenitrile (36% conversion; product: 85% enantiomeric excess) [Nanda 2005]; HCN + piperonal -> (R)-2-hydroxy-2-(3,4-methylenedioxyphenyl)acetonitrile (34% conversion; product: 98% enantiomeric excess) [Nanda 2005]; HCN + pivaldehyde -> (R)-2-hydroxy-3,3-dimethyl-butyronitrile (29% conversion; product: 92% enantiomeric excess) [Nanda 2005]; HCN + propanal -> (R)-2-hydroxy-butyronitrile (48% conversion; product: 78% enantiomeric excess) [Nanda 2005]; HCN + trimethylsilylmethylketone -> (R)-2-hydroxy-2-trimethylsilyl-propanenitrile (62% conversion; product: 72% enantiomeric excess) [Nanda 2005]; substrates having ortho substituents are poor substrates in terms of enantioselectivity of the resulting cyanohydrins [Nanda 2005]; cyanide + benzaldehyde -> (R)-mandelonitrile [Fukuta 2011]; cyanide + benzaldehyde <=> (R)-mandelonitrile [Fukuta 2011]
Cofactors in Prunus mume: FAD [Fukuta 2011]
Activators (+) in Prunus mume: best solvents are diisopropylether, tert-butylmethylether or di-n-butylether. With all the three solvents more than 95% enantioselectivity is observed. However, the rate of the reaction is very slow [Nanda 2005]
Inhibitors (-) in Prunus mume: 2-Iodoacetamide (1 mM, 9% residual activity; 9.0% residual activity at 1 mM) [Fukuta 2011]; 2-mercaptoethanol (87.3% residual activity at 1 mM) [Fukuta 2011]; Ag+ (1 mM, 8% residual activity; 8.2 residual activity at 1 mM) [Fukuta 2011]; diethyldicarbonate (35.4% residual activity at 1 mM) [Fukuta 2011]; Hg2+ (1 mM, 9% residual activity; 9.0% residual activity at 1 mM) [Fukuta 2011]; iodoacetic acid (1 mM, 8% residual activity; 8.0% residual activity at 1 mM) [Fukuta 2011]; not inhibited by EDTA, EGTA, sodium fluoride, o-phenanthroline, 2,4-dinitro-1-thiocyanate, NaN3, dithiothreitol, phenylhydrazine, Triton X-100, 2,2'-bipyridyl, N-ethylmaleimide, and D-cycloserine [Fukuta 2011]; NH2OH (82.7% residual activity at 1 mM) [Fukuta 2011]; p-chloromercuribenzoic acid (58.6% residual activity at 10 mM) [Fukuta 2011]; phenylmethylsulfonyl fluoride (68.5% residual activity at 1 mM) [Fukuta 2011]
KM in Prunus mume: 5.3 mM for benzaldehyde (pH 5.0, 25°C) [Fukuta 2011]; 5.3 mM for benzaldehyde (isoform HNL2, at pH 4.5 and 25°C) [Fukuta 2011]
Specific activity in Prunus mume: 2-20 µmol/min/mg (pH 5.0, 25°C) [Fukuta 2011]; 9 µmol/min/mg ((R)-HNL from crude extract, in 0.3 mM citrate buffer, at pH 5.0 and 25°C) [Fukuta 2011]; 129 µmol/min/mg (isoform HNL2 after purification, in 0.3 mM citrate buffer, at pH 5.0 and 25°C) [Fukuta 2011]; 129 µmol/min/mg (pH 5.0, 25°C) [Fukuta 2011]; 220 µmol/min/mg ((R)-HNL after 24.4fold purification, in 0.3 mM citrate buffer, at pH 5.0 and 25°C) [Fukuta 2011]
Source tissue in Prunus mume: seed [Nanda 2005]; seedling [Fukuta 2011]
Post-translational modification in Prunus mume: flavoprotein (enzyme shows a typical flavoprotein spectrum with absorption maxima at 389 nm nd 463 nm) [Fukuta 2011]; glycoprotein (molecular mass 97000 Da, mass of deglycosylated protein 62000 Da) [Fukuta 2011]
Subunits in Prunus mume: x * 62751, calculated, x * 62000, SDS-PAGE of deglycosylated protein [Fukuta 2011]; monomer (1 * 58100, recombinant (R)-HNL, SDS-PAGE) [Fukuta 2011]; monomer (1 * 62000, non-glycosylated isoform HNL2, SDS-PAGE) [Fukuta 2011]; monomer (1 * 62751, isoform HNL2, calculated from amino acid sequence) [Fukuta 2011]; monomer (1 * 97000, glycosylated isoform HNL2, SDS-PAGE) [Fukuta 2011]; monomer (1 * 58100, SDS-PAGE) [Fukuta 2011]
Molecular weight in Prunus mume: 57000 Da (gel filtration) [Fukuta 2011]; 58100 Da (1 * 58100, recombinant (R)-HNL, SDS-PAGE) [Fukuta 2011]; 58100 Da (1 * 58100, SDS-PAGE) [Fukuta 2011]; 62000 Da (1 * 62000, non-glycosylated isoform HNL2, SDS-PAGE) [Fukuta 2011]; 62000 Da (x * 62751, calculated, x * 62000, SDS-PAGE of deglycosylated protein) [Fukuta 2011]; 62751 Da (1 * 62751, isoform HNL2, calculated from amino acid sequence) [Fukuta 2011]; 62751 Da (x * 62751, calculated, x * 62000, SDS-PAGE of deglycosylated protein) [Fukuta 2011]; 97000 Da (1 * 97000, glycosylated isoform HNL2, SDS-PAGE) [Fukuta 2011]
pH optimum in Prunus mume: 4.5 [Fukuta 2011]
Temperature optimum in Prunus mume: 15-25 °C (reaction with benzaldehyde and HCN) [Nanda 2005]; 25-35 °C [Fukuta 2011]
Cloning in Prunus mume: expresion in Pichia pastoris [Fukuta 2011]; expressed in Pichia pastoris strain GS115 [Fukuta 2011]
Purification in Prunus mume: ammonium sulfate precipitation, DEAE Toyopearl column chromatography, phenyl Toyopearl column chromatography, and Superdex 200 gel filtration [Fukuta 2011]
Substrates and products in Arabidopsis thaliana: cyanide + (2E)-hex-2-enal -> (3E)-2-hydroxyhept-3-enenitrile (product: 53% enantiomeric excess) [Andexer 2007]; cyanide + 2-bromobenzaldehyde -> (2R)-(2-bromophenyl)(hydroxy)ethanenitrile (product: 98% enantiomeric excess) [Andexer 2007]; cyanide + 2-chlorobenzaldehyde -> (2R)-(2-chlorophenyl)(hydroxy)ethanenitrile (product: 99% enantiomeric excess) [Andexer 2007]; cyanide + 2-fluorobenzaldehyde -> (2R)-(2-fluorophenyl)(hydroxy)ethanenitrile (product: 99% enantiomeric excess) [Andexer 2007]; cyanide + 2-iodobenzaldehyde -> (2R)-(2-iodophenyl)(hydroxy)ethanenitrile (product: more than 95% enantiomeric excess) [Andexer 2007]; cyanide + 3-bromobenzaldehyde -> (2R)-(3-bromophenyl)(hydroxy)ethanenitrile (product: 95% enantiomeric excess) [Andexer 2007]; cyanide + 3-chlorobenzaldehyde -> (2R)-(3-chlorophenyl)(hydroxy)ethanenitrile (product: more than 99% enantiomeric excess) [Andexer 2007]; cyanide + 3-fluorobenzaldehyde -> (2R)-(3-fluorophenyl)(hydroxy)ethanenitrile (product: more than 99% enantiomeric excess) [Andexer 2007]; cyanide + 3-iodobenzaldehyde -> (2R)-(3-iodophenyl)(hydroxy)ethanenitrile (product: 93% enantiomeric excess) [Andexer 2007]; cyanide + 3-phenoxybenzaldehyde -> (2R)-2-hydroxy-2-(3-phenoxyphenyl)acetonitrile (product: more than 95% enantiomeric excess) [Andexer 2007]; cyanide + 3-phenylpropanal -> (2R)-2-hydroxy-4-phenylbutanenitrile (product: 68% enantiomeric excess) [Andexer 2007]; cyanide + 4-bromobenzaldehyde -> (2R)-(4-bromophenyl)(hydroxy)ethanenitrile (product: more than 99% enantiomeric excess) [Andexer 2007]; cyanide + 4-chlorobenzaldehyde -> (2R)-(4-chlorophenyl)(hydroxy)ethanenitrile (product: more than 99% enantiomeric excess) [Andexer 2007]; cyanide + 4-fluorobenzaldehyde -> (2R)-(4-fluorophenyl)(hydroxy)ethanenitrile (product: more than 99% enantiomeric excess) [Andexer 2007]; cyanide + 4-hydroxybenzaldehyde -> (2R)-(4-hydroxyphenyl)(hydroxy)ethanenitrile (product: 97% enantiomeric excess) [Andexer 2007]; cyanide + 4-iodobenzaldehyde -> (2R)-(4-iodophenyl)(hydroxy)ethanenitrile (product: 92% enantiomeric excess) [Andexer 2007]; cyanide + 4-methoxybenzaldehyde -> (2R)-(4-methoxyphenyl)(hydroxy)ethanenitrile (product: 68% enantiomeric excess) [Andexer 2007]; cyanide + 6-methylhept-5-en-2-one -> (2R)-2-hydroxy-2,6-dimethylhept-5-enenitrile [Andexer 2007]; cyanide + benzaldehyde -> (R)-mandelonitrile (product: more than 99% enantiomeric excess) [Andexer 2007]; cyanide + cyclohexanone -> 1-hydroxycyclohexanecarbonitrile [Andexer 2007]
Substrates and products in Arabidopsis thaliana: cyanide + decanal -> (2R)-2-hydroxyundecanal (product: 56% enantiomeric excess) [Andexer 2007]; cyanide + hexan-2-one -> (2R)-2-hydroxy-2-methylhexanenitrile (product: 95% enantiomeric excess) [Andexer 2007]; cyanide + hexanal -> (2R)-2-hydroxyheptanenitrile (product: 98% enantiomeric excess) [Andexer 2007]; cyanide + phenylacetaldehyde -> (2R)-2-hydroxy-3-phenylpropanenitrile (product: 96% enantiomeric excess) [Andexer 2007]; cyanide + thiophene-2-carbaldehyde -> hydroxy(thiophen-2-yl)ethanenitrile (product: separation of enantiomers not posible) [Andexer 2007]; broad substrate range includes alphatic and aromatic aldehydes as well as ketones. Low activity with acetaldehyde, propionaldehyde and acetone cyanohydrin [Andexer 2007]; (R)-4-hydroxymandelonitrile <=> cyanide + 4-hydroxybenzaldehyde [Guterl 2009]; (R)-mandelonitrile <=> cyanide + benzaldehyde [Guterl 2009]; cyanide + 4-hydroxybenzaldehyde <=> (R)-4-hydroxymandelonitrile [Guterl 2009]; low activity towards acetone cyanohydrin [Guterl 2009]; (R)-mandelonitrile -> cyanide + benzaldehyde [Fuhshuku 2011, Okrob 2012]; 2-chlorobenzaldehyde + nitromethane -> 1-(2-chlorophenyl)-2-nitroethanol (product: 34% yield after 2 h) [Fuhshuku 2011]; 2-methoxybenzaldehyde + nitromethane -> 1-(2-methoxyphenyl)-2-nitroethanol (product: 13% yield after 2 h) [Fuhshuku 2011]; 2-methylbenzaldehyde + nitromethane -> 1-(2-methylphenyl)-2-nitroethanol (product: 12% yield after 2 h) [Fuhshuku 2011]; 3-(2-naphthyl)benzaldehyde + nitromethane -> (1R)-1-[3-(naphthalen-2-yl)phenyl]-2-nitroethanol (product: 7% yield after 2 h) [Fuhshuku 2011]; 3-chlorobenzaldehyde + nitromethane -> 1-(3-chlorophenyl)-2-nitroethanol (product: 17% yield after 2 h) [Fuhshuku 2011]; 3-methoxybenzaldehyde + nitromethane -> 1-(3-methoxyphenyl)-2-nitroethanol (product: 17% yield after 2 h) [Fuhshuku 2011]; 3-methylbenzaldehyde + nitromethane -> 1-(3-methylphenyl)-2-nitroethanol (product: 12% yield after 2 h) [Fuhshuku 2011]; 4-bromobenzaldehyde + nitromethane -> 1-(4-bromophenyl)-2-nitroethanol (product: 20% yield after 2 h) [Fuhshuku 2011]; 4-chlorobenzaldehyde + nitromethane -> 1-(4-chlorophenyl)-2-nitroethanol (product: 9% yield after 2 h) [Fuhshuku 2011]; 4-fluorobenzaldehyde + nitromethane -> 1-(4-fluorophenyl)-2-nitroethanol (product: 9% yield after 2 h) [Fuhshuku 2011]; 4-methoxybenzaldehyde + nitromethane -> 1-(4-methoxyphenyl)-2-nitroethanol (product: 2% yield after 2 h) [Fuhshuku 2011]; 4-methylbenzaldehyde + nitromethane -> 1-(4-methylphenyl)-2-nitroethanol (product: 11% yield after 2 h) [Fuhshuku 2011]
Substrates and products in Arabidopsis thaliana: benzaldehyde + nitromethane -> (R)-2-nitro-1-phenylethanol (product: 30% yield after 2 h) [Fuhshuku 2011]; nitromethane + 2-chlorobenzaldehyde -> (1R)-1-(2-chlorophenyl)-2-nitroethanol (product: 34% yield, 68% enantiomeric excess) [Fuhshuku 2011]; nitromethane + 3-methoxybenzaldehyde -> (1R)-1-(3-methoxyphenyl)-2-nitroethanol (product: 17% yield, 91% enantiomeric excess) [Fuhshuku 2011]; nitromethane + 4-fluorobenzaldehyde -> (1R)-1-(4-fluorophenyl)-2-nitroethanol (product: 20% yield, 81% enantiomeric excess) [Fuhshuku 2011]; nitromethane + benzaldehyde -> (1R)-2-nitro-1-phenylethanol (30% yield, 91% enantiomeric excess) [Fuhshuku 2011]; HCN + 2-chlorobenzaldehyde -> (R)-2-hydroxy-2-(2-chlorophenyl)acetonitrile [Scholz 2013]; HCN + benzaldehyde -> (R)-2-hydroxy-2-phenylacetonitrile [Scholz 2013]
Inhibitors (-) in Arabidopsis thaliana: no inhibition by acetate [Guterl 2009]
KM in Arabidopsis thaliana: 1.4 mM for (R)-4-hydroxymandelonitrile (pH 5.0, 25°C) [Guterl 2009]; 6 mM for benzaldehyde (pH 6.0) [Guterl 2009]; 6 mM for 4-hydroxybenzaldehyde (pH 5.0, 25°C) [Guterl 2009]
Specific activity in Arabidopsis thaliana: 12.2 µmol/min/mg (wild-type, 25°C, pH 4.75) [Okrob 2012]; 23.6 µmol/min/mg (surface-modified mutant, 25°C, pH 4.5) [Okrob 2012]; 133.6 µmol/min/mg (wild-type, 25°C, pH 6.0) [Okrob 2012]; 227 µmol/min/mg (surface-modified mutant, 25°C, pH 5.75) [Okrob 2012]
Source tissue in Arabidopsis thaliana: seed [Fuhshuku 2011]

Enzyme: EC 4.1.2.10: (R)-mandelonitrile lyase.
Names used in Prunus dulcis: (R)-Mandelonitrile lyase [Wajant 1995]; PaMDL [Wajant 1995]; Hydroxynitrile lyase [Willeman 2000, Dreveny 2002, Dreveny 2001, Liu 2008, Pscheidt 2008]; mandelonitrile lyase [Willeman 2000]; PaHNL [Willeman 2000, Dreveny 2002, Dreveny 2001, Bianchi 2001, van Langen 2005, Kobler 2004, Willeman 2002, Fechter 2007, Roda 1999]; PaHNL1 [Dreveny 2001, Dreveny 2009]; Oxynitrilase [Bianchi 2001]; (R)-HNL5 [Weis 2004]; PaHNL5 [Weis 2004]; (R)-Oxynitrilase [van Langen 2005]; (R)-HNL [Liu 2008, Pscheidt 2008]; HNL [Liu 2008]; PaHNL5 (isoenzyme 5) [Liu 2008]; (R)-hydroxynitrile lyase [Pscheidt 2008]; PaHNL5 (recombinant) [Pscheidt 2008]; R-selective hydroxynitrile lyase [Pscheidt 2008]; FAD-HNL [Dreveny 2009]; (R)-selective HNL [Fechter 2007]; (R)-(+)-Mandelonitrile lyase [Suelves 1998]; Mdl1 [Suelves 1998]; almond oxynitrilase [Roda 1999]; HNL1 [Zheng 2017]; HNL2 [Zheng 2017]; HNL4 [Zheng 2017]; HNL5 [Zheng 2017]
Protein in Prunus mume: studied in [Nanda 2005]; PmHNL (B9X0I1), PmHNL (B9X0I2) (PmHNL (B9X0I2): cultivar Nanko) [Fukuta 2011]
Names used in Prunus mume: (R)-hydroxynitrile lyase [Nanda 2005, Fukuta 2011]; PmHNL [Nanda 2005]; (R)-HNL [Fukuta 2011]; HNL2 [Fukuta 2011]; HNL2 (isoform) [Fukuta 2011]
Protein in Arabidopsis thaliana: HNL (Q9LFT6) [Andexer 2007, Fuhshuku 2011, Scholz 2013, Andexer 2012, Okrob 2012, Kopka 2015]; studied in [Guterl 2009]

References:
[Wajant 1995] Wajant, H.; Foerster, S.; Selmar, D.; Effenberger, F.; Pfizenmaier, K. Purification and characterization of a novel (R)-mandelonitrile lyase from the fern Phlebodium aureum (1995), Plant Physiol., 109, 1231-1238.
[Lauble 1994] Lauble, H.; Mueller, K.; Schindellin, H.; Foerster, S.; Effenberger, F. Crystallization and preliminary X-ray diffraction studies of mandelonitrile lyase from almonds (1994), Proteins Struct. Funct. Genet., 19, 343-347.
[Willeman 2000] Willeman, W.F.; Hanefeld, U.; Straathof, A.J.J.; Heijnen, J.J. Estimation of kinetic parameters by progress curve analysis for the synthesis of (R)-mandelonitrile by Prunus amygdalus hydroxynitrile lyase (2000), Enzyme Microb. Technol., 27, 423-433.
[de Gonzalo 2002] de Gonzalo, G.; Brieva, R.; Gotor, V. (R)-Oxynitrilase-catalyzed transformation of omega-hydroxyalkanals (2002), J. Mol. Catal. B, 19-20, 223-230.
[Dreveny 2002] Dreveny, I.; Kratky, C.; Gruber, K. The active site of hydroxynitrile lyase from Prunus amygdalus: modeling studies provide new insights into the mechanism of cyanogenesis (2002), Protein Sci., 11, 292-300.
[Dreveny 2001] Dreveny, I.; Gruber, K.; Glieder, A.; Thompson, A.; Kratky, C. The hydroxynitrile L-lyase from almond: A lyase that looks like an oxidoreductase (2001), Structure, 9, 803-815.
[Bianchi 2001] Bianchi, P.; Roda, G.; Riva, S.; Danieli, B.; Zabelinskaja-Mackova, A.; Griengl, H. On the selectivity of oxynitrilases towards alpha-oxygenated aldehydes (2001), Tetrahedron, 57, 2213-2220.
[Weis 2004] Weis, R.; Poechlauer, P.; Bona, R.; Skranc, W.; Luiten, R.; Wubbolts, M.; Schwab, H.; Glieder, A. Biocatalytic conversion of unnatural substrates by recombinant almond R-HNL isoenzyme 5 (2004), J. Mol. Catal. B, 29, 211-218.
[van Langen 2005] van Langen, L.M.; Selassa, R.P.; van Rantwijk, F.; Sheldon, R.A. Cross-linked aggregates of (R)-oxynitrilase: a stable, recyclable biocatalyst for enantioselective hydrocyanation (2005), Org. Lett., 7, 327-329.
[Kobler 2004] Kobler, C.; Bohrer, A.; Effenberger, F. Hydroxynitrile lyase-catalyzed addition of HCN to 2- and 3-substituted cyclohexanones (2004), Tetrahedron, 60, 10397-10410.
[Nanda 2005] Nanda, S.; Kato, Y.; Asano, Y. A new (R)-hydroxynitrile lyase from Prunus mume: asymmetric synthesis of cyanohydrins (2005), Tetrahedron, 61, 10908-10916.
[Liu 2008] Liu, Z.; Pscheidt, B.; Avi, M.; Gaisberger, R.; Hartner, F.S.; Schuster, C.; Skranc, W.; Gruber, K.; Glieder, A. Laboratory evolved biocatalysts for stereoselective syntheses of substituted benzaldehyde cyanohydrins (2008), Chembiochem, 9, 58-61.
[Pscheidt 2008] Pscheidt, B.; Avi, M.; Gaisberger, R.; Hartner, F.S.; Skranc, W.; Glieder, A. Screening hydroxynitrile lyases for (R)-pantolactone synthesis (2008), J. Mol. Catal. B, 52-53, 183-188.
[Andexer 2007] Andexer, J.; von Langermann, J.; Mell, A.; Bocola, M.; Kragl, U.; Eggert, T.; Pohl, M. An R-selective hydroxynitrile lyase from Arabidopsis thaliana with an alpha/beta-hydrolase fold (2007), Angew. Chem. Int. Ed. Engl., 46, 8679-8681.
[Dreveny 2009] Dreveny, I.; Andryushkova, A.S.; Glieder, A.; Gruber, K.; Kratky, C. Substrate binding in the FAD-dependent hydroxynitrile lyase from almond provides insight into the mechanism of cyanohydrin formation and explains the absence of dehydrogenation activity (2009), Biochemistry, 48, 3370-3377.
[Willeman 2002] Willeman, W.F.; Gerrits, P.J.; Hanefeld, U.; Brussee, J.; Straathof, A.J.; van der Gen, A.; Heijnen, J.J. Development of a process model to describe the synthesis of (R)-mandelonitrile by Prunus amygdalus hydroxynitrile lyase in an aqueous-organic biphasic reactor (2002), Biotechnol. Bioeng., 77, 239-247.
[Fechter 2007] Fechter, M.H.; Gruber, K.; Avi, M.; Skranc, W.; Schuster, C.; Pöchlauer, P.; Klepp, K.O.; Griengl, H. Stereoselective biocatalytic synthesis of (S)-2-hydroxy-2-methylbutyric acid via substrate engineering by using "thio-disguised" precursors and oxynitrilase catalysis (2007), Chemistry, 13, 3369-3376.
[Guterl 2009] Guterl, J.K. Andexer, J.N.; Sehl, T.; von Langermann, J.; Frindi-Wosch, I.; Rosenkranz, T.; Fitter, J.; Gruber, K.; Kragl, U.; Eggert, T.; Pohl, M.: Uneven twins: comparison of two enantiocomplementary hydroxynitrile lyases with alpha/beta-hydrolase fold (2009), J. Biotechnol., 141, 166-173.
[Suelves 1998] Suelves, M.; Puigdomenech, P. Molecular cloning of the cDNA coding for the (R)-(+)-mandelonitrile lyase of Prunus amygdalus: temporal and spatial expression patterns in flowers and mature seeds (1998), Planta, 206, 388-393.
[Roda 1999] Roda, G.; Riva, S.; Danieli, B. Almond oxynitrilase-catalyzed transformation of aldehydes is strongly influenced by naphthyl and alkoxy substituents (1999), Tetrahedron, 10, 3939-3949.
[Fukuta 2011] Fukuta, Y.; Nanda, S.; Kato, Y.; Yurimoto, H.; Sakai, Y.; Komeda, H.; Asano, Y. Characterization of a new (R)-hydroxynitrile lyase from the Japanese apricot Prunus mume and cDNA cloning and secretory expression of one of the isozymes in Pichia pastoris (2011), Biosci. Biotechnol. Biochem., 75, 214-220.
[Fuhshuku 2011] Fuhshuku, K.; Asano, Y. Synthesis of (R)-beta-nitro alcohols catalyzed by R-selective hydroxynitrile lyase from Arabidopsis thaliana in the aqueous-organic biphasic system (2011), J. Biotechnol., 153, 153-159.
[Scholz 2013] Scholz, K.E.; Kopka, B.; Wirtz, A.; Pohl, M.; Jaeger, K.E.; Krauss, U. Fusion of a flavin-based fluorescent protein to hydroxynitrile lyase from Arabidopsis thaliana improves enzyme stability (2013), Appl. Environ. Microbiol., 79, 4727-4733.
[Yildirim 2014a] Yildirim, D.; Tuekel, S.S.; Alagoez, D. Crosslinked enzyme aggregates of hydroxynitrile lyase partially purified from Prunus dulcis seeds and its application for the synthesis of enantiopure cyanohydrins (2014), Biotechnol. Prog., 30, 818-827.
[Andexer 2012] Andexer, J.N.; Staunig, N.; Eggert, T.; Kratky, C.; Pohl, M.; Gruber, K. Hydroxynitrile lyases with alpha/beta-hydrolase fold: two enzymes with almost identical 3D structures but opposite enantioselectivities and different reaction mechanisms (2012), ChemBioChem, 13, 1932-1939.
[Okrob 2012] Okrob, D.; Metzner, J.; Wiechert, W.; Gruber, K.; Pohl, M. Tailoring a stabilized variant of hydroxynitrile lyase from Arabidopsis thaliana (2012), ChemBioChem, 13, 797-802.
[Zheng 2017] Zheng, Y.; Xu, J.; Wang, H.; Lin, G.; Hong, R.; Yu, H. Hydroxynitrile lyase isozymes from Prunus communis identification, characterization and synthetic applications (2017), Adv. Synth. Catal., 359, 1185-1193 .
[Alagoez 2015] Alagoez, D.; Tuekel, S.S.; Yildirim, D. Enantioselective synthesis of various cyanohydrins using covalently immobilized preparations of hydroxynitrile lyase from Prunus dulcis (2015), Appl. Biochem. Biotechnol., 177, 1348-1363 .
[Kopka 2015] Kopka, B.; Diener, M.; Wirtz, A.; Pohl, M.; Jaeger, K.E.; Krauss, U. Purification and simultaneous immobilization of Arabidopsis thaliana hydroxynitrile lyase using a family 2 carbohydrate-binding module (2015), Biotechnol. J., 10, 811-819 .
[Yildirim 2014b] Yildirim, D.; Tükel, S.S.; Alagöz, D. Crosslinked enzyme aggregates of hydroxynitrile lyase partially purified from Prunus dulcis seeds and its application for the synthesis of enantiopure cyanohydrins (2014), Biotechnol. Prog., 30, 818-827 .
[Pavkov-Keller 2016] Pavkov-Keller, T.; Bakhuis, J.; Steinkellner, G.; Jolink, F.; Keijmel, E.; Birner-Gruenberger, R.; Gruber, K. Structures of almond hydroxynitrile lyase isoenzyme 5 provide a rationale for the lack of oxidoreductase activity in flavin dependent HNLs (2016), J. Biotechnol., 235, 24-31 .